vandetanib
Oryctolagus cuniculus, Comparative Toxicogenomics Database, MeSH C452423

Effects on cell and tissue processes:
- vandetanib affects regulation of Purkinje myocyte action potential, in Purkinje Fibers (PMID 29630634)
